Reaction: Ubiquinone + Menaquinone <-> Isopentenyl diphosphate + Geranylgeranyl diphosphate + RING (SABIO-RK)